Dihydrozeatin riboside + H2O <=> Dihydrozeatin + D-Ribose
KEGG reaction R08074

[Equation]
Dihydrozeatin riboside + H2O <=> Dihydrozeatin + D-Ribose

[Compounds]
- H2O (C00001, H2O)
- D-Ribose (C00121, C5H10O5)
- Dihydrozeatin (C02029, C10H15N5O)
- Dihydrozeatin riboside (C16447, C15H23N5O5)

[Substrate-product pairs]
- Dihydrozeatin / Dihydrozeatin riboside (RC00063)
- D-Ribose / Dihydrozeatin riboside (RC00318)

[Pathways]
- Zeatin biosynthesis (map00908)
- Biosynthesis of secondary metabolites (map01110)
